Curated chemical-gene interactions, Comparative Toxicogenomics Database
Organism: Rattus norvegicus

The compound results in increased expression of protein:
- Pgr (PMID 15914137)

Interactions in context:
- [the compound co-treated with Estradiol] results in decreased expression of PGR protein (PMID 15914137)

Compound: Centchroman (MeSH D002486)
